MMP27: pathway-derived functional interactions
Reactome functional interaction network. Organism: Homo sapiens.

MMP27 acts on [catalysis] ACTA1, ACTA2, ACTB, ACTBL2, ACTC1, ACTG1, ACTG2, ACTR2, CDH1, CDH3, CTNNA1, CTNNA2, CTNNB1, JUP.